Type: protein
Organism: Homo sapiens

Targets:
- [this protein] up-regulates CDKN1A (indirect). PMID 20646279
- [this protein] up-regulates Skeletal_muscle_differentiation (phenotype) (indirect). PMID 20646279

Regulator: MAGED1
Identifier: Q9Y5V3
Protein name: Melanoma-associated antigen D1